CTNND1: pathway-derived functional interactions
Reactome functional interaction network. Organism: Homo sapiens.

CTNND1 acts on [activation, same complex, same reaction] FER.
CTNND1 acts on [activation, same complex, shared input] CDH1.
CTNND1 acts on [activation, same complex] RHOA.
CTNND1 acts on [activation] ACTN1, AJUBA, CTTN, DLG1, EFNA1, ENAH, EPHA2, EXOC3, EXOC4, FGF6, FGFR1, FMN1, GJA1, GRIA2, KIFC3, MGAT3, MYO6, PIK3CA, PIK3R1, PIP5K1A, PIP5K1C, PLEKHA7, PTPN11, STX4, TJP1, VASP, VCL, ZYX.
CTNND1 acts on and is acted on by [activation, catalysis] SRC.
CTNND1 inhibits (-) [inhibition, shared input] IGF1R.
CTNND1 inhibits (-) [inhibition] HGF, IGF1.
CTNND1 inhibits (-) and is acted on by [activation, inhibition] EGF, MET.
CTNND1 inhibits and is inhibited by (-) [inhibition] CDC42.
CTNND1 is acted on by [activation, inhibition] EGFR.
CTNND1 is acted on by [activation, same reaction] AFDN.
CTNND1 is acted on by [activation] ABL1, ADAM10, BDNF, CABLES1, DNM2, FYN, GDNF, GFRA1, GNA12, GNA13, MEP1B, MMP3, MMP7, NTRK2, RAP1A, RAP1B, RET, ROBO1, SLIT1, SNX1.
CTNND1 is acted on by [catalysis] PAK1, PAK2, PAK3.
CTNND1 is functionally linked, without direction, to [activation, inhibition] RAC1.
CTNND1 is functionally linked, without direction, to [same complex, shared input] AMOT, ANGPTL4, AXIN1, CDH10, CDH11, CDH12, CDH13, CDH15, CDH17, CDH18, CDH19, CDH2, CDH24, CDH3, CDH4, CDH5, CDH6, CDH7, CDH8, CDH9, CTNNA1, CTNNB1, JUP, LIMA1, LRP5.
CTNND1 is functionally linked, without direction, to [same reaction] DCTN1, KIF5B, MAPRE1, NECTIN2.
CTNND1 is functionally linked, without direction, to [shared input] CBLL1, IGF2.
CTNND1 is inhibited by (-) [inhibition, same complex, shared input] ZBTB33.
CTNND1 is inhibited by (-) [inhibition, shared input] IQGAP1.